Text mining of the figure suggests these Homo sapiens genes: CTNNB1, UBE2T, FANCL, MTOR, APC, FANCD2, FANCI

Caption: Molecular mechanisms of UBE2T in tumorigenesis. (a) FA Pathway, (b) Wnt/β-catenin pathway, (c) PI3K-AKT pathway, (d) p53 signaling pathway
Paper: Unraveling the Role of Ubiquitin-Conjugating Enzyme UBE2T in Tumorigenesis: A Comprehensive Review. Chang Gao, et al. Cells. 2025 Jan;14(1). PMC11719737, F4
Pathway figure: Molecular mechanisms of UBE2T in tumorigenesis
